Text mining of the figure suggests these Homo sapiens genes: RGS1

Caption: Summary of AGB1-dependent transcriptome changes that contribute to the N-acylethanolamine–mediated chloroplast response in developing Arabidopsis seedlings. The expression level of genes that encode enzymes in the chlorophyll biosynthesis and chlorophyll catabolism pathways changed as a result of NAE-18:3 treatment. The transcript abundance of genes that encode chlorophyll biosynthesis enzymes and transcription factors that modulate chlorophyll biosynthesis genes decreased in an AGB1-dependent manner after 3 h of NAE-18:3 treatment. NAE-18:3 treatment also led to statistically significant changes in the expression of genes that encode proteins involved in promoting senescence, autophagy, and enzymes in the chlorophyll catabolic pathway in an AGB1-dependent manner. The results presented here show that cotyledon degreening is preceded by a decrease in the abundance of transcripts of chlorophyll biosynthesis genes and an increase in the transcripts of senescence, autophagy, and chlorophyll catabolism genes in an AGB1-dependent manner. This figure was created with the software BioRender.com. RGS1, regulator of G-protein signaling1; P, phosphate; GTP, guanosine triphosphate; GDP, guanosine diphosphate; β AGB1, Gβ subunit; γ, Gγ subunit.
Paper: Seedling Chloroplast Responses Induced by N-Linolenoylethanolamine Require Intact G-Protein Complexes. Chengshi Yan, et al. Plant Physiol. 2020 Sep;184(1):459-477. PMC7479873, F8
Pathway figure: Summary of AGB1-dependent transcriptome changes that contribute to the N-acylethanolamine–mediated chloroplast response in developing Arabidopsis seedlings
